An enzyme

Reaction
* (1) versicolorone + NADP+ = 1'-hydroxyversicolorone + NADPH + H+
* (2) versiconol acetate + NADP+ = versiconal hemiacetal acetate + NADPH + H+
* (3) versiconol + NADP+ = versiconal + NADPH + H+

Reactions in KEGG
* Versicolorone + NADP+ <=> 1'-Hydroxyversicolorone + NADPH + H+ (R09756)
* Versiconol acetate + NADP+ <=> Versiconal hemiacetal acetate + NADPH + H+ (R10399)
* Versiconol + NADP+ <=> Versiconal + NADPH + H+ (R10400)

Substrates
* versicolorone; NADP+; versiconol acetate; versiconol

Products
* 1'-hydroxyversicolorone; NADPH; H+; versiconal hemiacetal acetate; versiconal

Pathways
* Aflatoxin biosynthesis (map00254)
* Biosynthesis of secondary metabolites (map01110)

The enzyme described above: versiconal hemiacetal acetate reductase
EC 1.1.1.353
Class: Oxidoreductases > Acting on the CH-OH group of donors > With NAD+ or NADP+ as acceptor
Systematic name: versiconol-acetate:NADP+ oxidoreductase
Also called: VHA reductase; VHA reductase I; VHA reductase II; vrdA (gene name)

Comment
* Isolated from the mold Aspergillus parasiticus. Involved in a metabolic grid that leads to aflatoxin biosynthesis.

Orthologs
* versiconal hemiacetal acetate reductase (VRDA, K17647)

History
* EC 1.1.1.353 created 2013

References
* Matsushima K et al. Purification and characterization of two versiconal hemiacetal acetate reductases involved in aflatoxin biosynthesis. Appl Environ Microbiol 60:2561-7 (1994) PMID:16349333
* Shima Y et al. Participation in aflatoxin biosynthesis by a reductase enzyme encoded by vrdA gene outside the aflatoxin gene cluster. Fungal Genet Biol 46:221-31 (2009) PMID:19211038
